Trichoblast, root
Arabidopsis thaliana, GreenCells

Tissue: root

Markers from single-cell data (lncRNA) (28):
- STRG.11353
- STRG.3677
- STRG.15580
- ATHA_LNC000490
- ATHA_LNC000440
- ATHA_LNC000124
- ATHA_LNC000136
- ATHA_LNC000310
- ATHA_LNC000349
- ATHA_LNC000532
- STRG.12056
- AT4G28162 (ncRNA)
- STRG.14272
- ATHA_LNC000592
- STRG.21711
- STRG.13682
- STRG.14149
- STRG.12955
- STRG.5933
- AT3G06355 (ncRNA)
- STRG.10968
- AT1G08183 (ncRNA)
- AT3G02695 (ncRNA)
- STRG.6669
- ATHA_LNC000064
- ATHA_LNC000593
- STRG.12724
- ATHA_LNC000054
